Organism: Pseudomonas aeruginosa PAO1
Location: Cytoplasmic Membrane

Gene Ontology
Component: nitrate reductase complex

Protein: periplasmic nitrate reductase protein NapE (napE, PA1177)